One subsystem of OptFlux repository model iSO783, a genome-scale metabolic model of Shewanella oneidensis MR-1: 5 reactions and 6 genes.

1. Isocitrate lyase, EC 4.1.3.1
   Isocitrate → Glyoxylate + Succinate  (cytosol)
   Genes: SO1484

2. malate synthase, EC 4.1.3.2
   Acetyl CoA + Glyoxylate + H2O → Coenzyme A + H + L Malate  (cytosol)
   Genes: SO1483

3. malic enzyme NADP, EC 1.1.1.40
   L Malate + Nicotinamide adenine dinucleotide phosphate → CO2 + Nicotinamide adenine dinucleotide phosphate reduced + Pyruvate  (cytosol)
   Genes: SO4118 or SO3855

4. phosphoenolpyruvate carboxylase, EC 4.1.1.31
   CO2 + H2O + Phosphoenolpyruvate → H + Oxaloacetate + Phosphate  (cytosol)
   Genes: SO0274

5. phosphoenolpyruvate carboxykinase, EC 4.1.1.49
   ATP + Oxaloacetate → ADP + CO2 + Phosphoenolpyruvate  (cytosol)
   Genes: SO0162

Genes: SO1484, SO1483, SO4118, SO3855, SO0274, SO0162

Subsystem: Anaplerotic reactions